Reaction: acceptor:trichloroethene oxidoreductase (chlorinating)
KEGG reaction R05753

[Equation]
Trichloroethene + Cl- + Acceptor <=> Tetrachloroethene + Reduced acceptor

[Compounds]
* Acceptor (C00028)
* Reduced acceptor (C00030)
* Cl- (C00698, Cl)
* Tetrachloroethene (C06789, C2Cl4)
* Trichloroethene (C06790, C2HCl3)

[Substrate-product pairs]
* Tetrachloroethene / Trichloroethene (RC00268)

[Enzymes]
* 1.97.1.9 selenate reductase (cytochrome c) (EC 1.21.99.5)

[Cross-references]
* RHEA: 20356
